Pathway: glycerol degradation via glycerol kinase pathway
Organism: Brucella anthropi (strain ATCC 49188 / DSM 6882 / CCUG 24695 / JCM 21032 / LMG 3331 / NBRC 15819 / NCTC 12168 / Alc 37) (Ochrobactrum anthropi)

Class: Polyol metabolism

Sub-pathway: sn-glycerol 3-phosphate from glycerol
Step 1 of 1: Glycerol kinase, gene glpK (Oant_1086), UniProt A6WXV2, EC 2.7.1.30
  glycerol + ATP = sn-glycerol 3-phosphate + ADP + H(+) [RHEA:21644]
  Regulation: Inhibited by fructose 1,6-bisphosphate (FBP).
  Function: Key enzyme in the regulation of glycerol uptake and metabolism. Catalyzes the phosphorylation of glycerol to yield sn-glycerol 3-phosphate.
  Evidence for the pathway: by sequence model
